A drug

## Properties
Formula: C10H13N5O4
Exact mass: 267.0968
Mol weight: 267.24

## Efficacy
Antiviral, Reverse transcriptase inhibitor

## Diseases
HIV-1 infection

## Targets
HIV-1 reverse transcriptase

## Pathways of the targets
Viral genome structure (ko03230)
Viral replication (ko03240)
Viral life cycle - HIV-1 (ko03250)
Virion - Human immunodeficiency virus (ko03260)

## Metabolism
Transporter: SLC22A6, SLC22A8

## Class
Antiviral
DG01890  Nucleoside reverse transcriptase inhibitor (NRTI)
DG03346  Zidovudine type antiviral
DG03107  Anti-HIV agent
DG01656  HIV reverse transcriptase inhibitor
Transporter substrate
DG02859  SLC22A6 substrate
DG02860  SLC22A8 substrate

Name of this drug: Zidovudine (JP19/USP/INN)
KEGG drug D00413
Also called: Azidothymidine; Retrovir (TN)

## Classification
Anatomical Therapeutic Chemical (ATC) classification > J ANTIINFECTIVES FOR SYSTEMIC USE > J05 ANTIVIRALS FOR SYSTEMIC USE > J05A DIRECT ACTING ANTIVIRALS > J05AF Nucleoside and nucleotide reverse transcriptase inhibitors > J05AF01 Zidovudine
USP drug classification > Antivirals > Anti-HIV Agents, Nucleoside and Nucleotide Reverse Transcriptase Inhibitors (NRTI) > Zidovudine
Therapeutic category of drugs in Japan > 6  Agents against pathologic organisms and parasites > 62  Chemotherapeutics > 625  Antivirals > 6250  Antivirals
Drug groups > Antiviral > DG01890  Nucleoside reverse transcriptase inhibitor (NRTI) > DG03346  Zidovudine type antiviral
Drug groups > Antiviral > DG03107  Anti-HIV agent > DG01656  HIV reverse transcriptase inhibitor
Drug groups > Transporter substrate > DG02859  SLC22A6 substrate
Drug groups > Transporter substrate > DG02860  SLC22A8 substrate
Drug classes > Antiviral > DG03107  Anti-HIV agent
Antimicrobials > Antivirals > Genome replication inhibitor > HIV reverse transcriptase inhibitor
Antimicrobials abbreviations > Antivirals > Genome replication inhibitor > HIV reverse transcriptase inhibitor
Drugs listed in the Japanese Pharmacopoeia > Chemicals
Drug metabolizing enzymes and transporters [br08309.html] > Drug transporters

## Comment
Same as: C07210
Therapeutic category: 6250
ATC code: J05AF01
Product: D00413<JP/US>
Product (mixture): D07507<JP/US> D10838<US>

## Cross-references
CAS: 30516-87-1
PubChem: 7847479
ChEBI: 10110
PDB-CCD: AZZ[PDBj]
LigandBox: D00413
J-GLOBAL: J20.566D
